Cycloaraneosene
KEGG compound C21726
Also called: (1R,3aR,9aS,10aR)-1,9a-Dimethyl-4-methylene-7-(propan-2-yl)-1,2,3,3a,4,5,6,8,9,9a,10,10a-dodecahydrodicyclopenta[a,d][8]annulene

[Reactions]
* Geranylgeranyl diphosphate <=> Cycloaraneosene + Diphosphate (R11858, EC 4.2.3.191)
